# P3H1
Organism: Homo sapiens

Complexes listed under this subunit:
1. CRTAP, P3H1 [PDB, hu.MAP, hu.MAP2; PDB:8k0e]